FOXA1 transcription factor network

Organism: Homo sapiens
Source: NCI-Nature Pathway Interaction Database hnf3apathway

Outcomes:
- chromatin remodeling: activated by: FOXA1

Steps (the source gives no order; links and order are inferred where one step's product is used by another):

1. Gene expression
Product: FOXA1
Location: nucleus
Activated by: 9cRA
PMID: 12441652
Followed by: step 3, step 6, step 7, step 8, step 9, step 10, step 11, step 12, step 13, step 14, step 15, step 16, step 17, step 18, step 19, step 20, step 21, step 22, step 23, step 24, step 25, step 26, step 27, step 28, step 5, step 29, step 30, step 31, step 32, chromatin remodeling

2. Gene expression
Product: FOXA1
Location: nucleus
Activated by: E2/ERA
Where:
  E2/ERA = complex of 2 E2, 2 ER alpha (ESR1)
PMID: 16087863
Followed by: step 3, step 6, step 7, step 8, step 9, step 10, step 11, step 12, step 13, step 14, step 15, step 16, step 17, step 18, step 19, step 20, step 21, step 22, step 23, step 24, step 25, step 26, step 27, step 28, step 5, step 29, step 30, step 31, step 32, chromatin remodeling

3. Gene expression
Product: FOXA2
Location: nucleus
Activated by: FOXA1
PMID: 11763995
Followed by: step 16, step 4, step 28

4. Gene expression
Product: FOXA1
Location: nucleus
Activated by: FOXA2
Inhibited by: insulin
PMID: 9685261
Followed by: step 3, step 6, step 7, step 8, step 9, step 10, step 11, step 12, step 13, step 14, step 15, step 16, step 17, step 18, step 19, step 20, step 21, step 22, step 23, step 24, step 25, step 26, step 27, step 28, step 5, step 29, step 30, step 31, step 32, chromatin remodeling

5. Gene expression
Product: insulin
Activated by: FOXA1 [nucleus]
PMID: 10049364
Followed by: step 4

6. Gene expression
Product: SFTPA
Activated by: FOXA1 [nucleus]
Where:
  SFTPA = any of SFTPA1, SFTPA2
PMID: 16214823

7. Gene expression
Product: Vitronectin (VTN)
Activated by: 9cRA | FOXA1 [nucleus]
PMID: 12441652

8. Gene expression
Product: NRIP1
Activated by: E2/ERA [nucleus] | AIB1 (NCOA3) [nucleus] | FOXA1 [nucleus]
PMID: 16009131

9. Gene expression
Product: NDUFV3
Activated by: FOXA1 [nucleus] | E2/ERA [nucleus]
PMID: 16009131

10. Gene expression
Product: PSA (KLK3)
Activated by: FOXA1 [nucleus] | DHT/AR [nucleus]
Where:
  DHT/AR = complex of 2 AR, 2 DHT
PMID: 12750453

11. Gene expression
Product: ATP5J (ATP5PF)
Activated by: FOXA1 [nucleus] | E2/ERA [nucleus]
PMID: 16009131

12. Gene expression
Product: PRDM15
Activated by: E2/ERA [nucleus] | FOXA1 [nucleus]
PMID: 16009131

13. Gene expression
Product: SFTPD
Activated by: FOXA1 [nucleus]
PMID: 16214823

14. Gene expression
Product: SOD1
Activated by: E2/ERA [nucleus] | FOXA1 [nucleus] | AIB1 (NCOA3) [nucleus]
PMID: 16009131

15. Gene expression
Product: TFF1
Activated by: E2/ERA [nucleus] | FOXA1 [nucleus] | AIB1 (NCOA3) [nucleus]
PMID: 16087863, 16009131, 10073575

16. Gene expression
Product: GCG
Activated by: FOXA1 [nucleus]
Inhibited by: FOXA2 [nucleus]
PMID: 8164696, 10049364

17. Complex assembly
Reaction: FOXA1 + DHT/AR → DHT/AR/FOXA1
Location: nucleus
Where:
  DHT/AR/FOXA1 = complex of FOXA1, 2 AR, 2 DHT
PMID: 12750453

18. Gene expression
Product: NKX3 (NKX3-1)
Activated by: FOXA1 [nucleus]
PMID: 15987773

19. Gene expression
Product: DSCAM
Activated by: E2/ERA [nucleus] | FOXA1 [nucleus] | AIB1 (NCOA3) [nucleus]
PMID: 16009131

20. Gene expression
Product: Cyclin D1 (CCND1)
Activated by: the process chromatin remodeling | Cbp/p300 [nucleus] | JUN/FOS [nucleus] | FOXA1 [nucleus] | Oct-1 (POU2F1) [nucleus] | E2/ERA [nucleus] | SP1 [nucleus]
Inhibited by: NFI
Where:
  Cbp/p300 = any of p300 (EP300), CBP (CREBBP)
  JUN/FOS = complex of Jun, Fos
  NFI = any of NFIC, NFIB, NFIA
PMID: 16980581

21. Gene expression
Product: p27Kip1 (CDKN1B)
Activated by: BRCA1 | FOXA1 [nucleus]
PMID: 16331276

22. Gene expression
Product: XBP1
Activated by: AIB1 (NCOA3) [nucleus] | FOXA1 [nucleus] | E2/ERA [nucleus]
PMID: 16009131

23. Gene expression
Product: SHH
Activated by: FOXA1 [nucleus]
PMID: 11763995

24. Gene expression
Product: Probasin
Activated by: DHT/AR [nucleus] | FOXA1 [nucleus]
PMID: 12750453

25. Gene expression
Product: COL18A1
Activated by: FOXA1 [nucleus] | E2/ERA [nucleus]
PMID: 16009131

26. Gene expression
Product: PISD
Activated by: FOXA1 [nucleus] | E2/ERA [nucleus]
PMID: 16009131

27. Gene expression
Product: A1AT (SERPINA1)
Activated by: FOXA1 [nucleus] | CEBPB
PMID: 2786140

28. Gene expression
Product: CCSP (SCGB1A1)
Activated by: FOXA1 [nucleus]
Inhibited by: FOXA2 [nucleus]
PMID: 16214823, 8071346

29. Gene expression
Product: CPCI (CYP2C18)
Activated by: FOXA1 [nucleus]
PMID: 8058060

30. Gene expression
Product: AP1B1
Activated by: FOXA1 [nucleus] | E2/ERA [nucleus]
PMID: 16009131

31. Gene expression
Product: ApoB
Activated by: FOXA1 [nucleus] | SP1 [nucleus]
Inhibited by: COUP-TFII (NR2F2) [nucleus]
PMID: 8441395

32. Gene expression
Product: Spermine binding protein
Activated by: FOXA1 [nucleus]
PMID: 15987773

33. Gene expression
Product: C4BPB
Activated by: FOXA | NFI
Where:
  FOXA = any of FOXA2, FOXA1, FOXA3
PMID: 8598458

Participating genes (45): AP1B1, APOB, AR, ATP5PF, BRCA1, C4BPB, CCND1, CDKN1B, CEBPB, COL18A1, CREBBP, CYP2C18, DSCAM, EP300, ESR1, FOS, FOXA1, FOXA2, FOXA3, GCG, INS, JUN, KLK3, NCOA3, NDUFV3, NFIA, NFIB, NFIC, NKX3-1, NR2F2, NRIP1, PISD, POU2F1, PRDM15, SCGB1A1, SERPINA1, SFTPA1, SFTPA2, SFTPD, SHH, SOD1, SP1, TFF1, VTN, XBP1